Organism: Mus musculus
Source: miRTarBase
Content: experimentally tested microRNA to target interactions; genes are those of the organism named

Weak evidence from HITS-CLIP聽, PMID 24038734 (1):
Klf6

microRNA: hsa-miR-3183
